GLUTAMATE receptors (GLUTAMATE receptors GPCRs)
Signalling relations curated in SPIKE. Organism: Homo sapiens.

Family with members: GRM8, CASR, GRM6, TAS1R2, GRM7, TAS1R1, GRM4, TAS1R3, GRM5, GPRC6A, GRM2, GRM3, GABBR2, GABBR1, GRM1